MNXR142728: Dehydrodolichol phosphate phosphatase (liver)

Reaction: Dehydrodolichol phosphate, human liver homolog + 10 H2O = Dehydrodolichol, human liver homolog + 10 phosphate
Not balanced or not checked.
Compounds:
- Dehydrodolichol phosphate, human liver homolog (MNXM148198; biggM:dedolp__L)
- H2O (WATER; mnx:WATER), H2O, charge 0, SMILES [H]O[H]
- Dehydrodolichol, human liver homolog (MNXM148199; biggM:dedol__L)
- phosphate (MNXM9; chebi:43474), HO4P, charge -2, SMILES [H]OP(=O)([O-])[O-]

The same reaction in each source database:
- BiGG DEDOLP2_L (Dehydrodolichol phosphate phosphatase (liver)): Phosphate + 0.1 Dehydrodolichol, human liver homolog = H2O H2O + 0.1 Dehydrodolichol phosphate, human liver homolog
